SynGO synapse annotation of Glra4
Organism: Mus musculus
Type: Gene Ontology causal activity model
Rationale: Fig.4: "Synaptic clustering of the GlyR α4 subunit. " GlyR α4 colocalizes with gephyrin (postsynaptic specialization marker) and bassoon (active zone marker) in the IPL. (Fig.7: Presynaptic small-field amacrine cells do not express GlyR α4. Fig.8: "Postsynaptic cells expressing the GlyR α4 subunit" Postsynaptic amacrine cells express GlyR α4. The justification of the localization of GlyR α4 comes from a combination of confocal IF and gene expression analysis. - Based on the known transmembrane topology of the protein, the "integral component of ... membrane" term was chosen.. Experimental description: "Diversity of glycine receptors in the mouse retina: localization of the alpha4 subunit."

Annotated activities:
1. activity of Glra4 [confocal microscopy, immunodetection assay: PMID 17154252]
   occurs in: postsynaptic specialization membrane (part of glycinergic synapse (part of retina)) [PMID 17154252]

Gene products: Glra4